# N1b-N2b:O1b+*-*+N2b:C8y-C8y
KEGG reaction class RC02111 (atom-type changes at the reaction centre, the different atoms and the matched atoms)

[Substrate-product pairs]
  4-Hydroxylamino-2,6-dinitrotoluene / 2,2',6,6'-Tetranitro-4,4'-azoxytoluene
  2-Hydroxylamino-4,6-dinitrotoluene / 4,4',6,6'-Tetranitro-2,2'-azoxytoluene
  2-Hydroxylamino-4,6-dinitrotoluene / 2,4',6,6'-Tetranitro-2',4-azoxytoluene

[Reactions]
  4 4-Hydroxylamino-2,6-dinitrotoluene + Oxygen <=> 2 2,2',6,6'-Tetranitro-4,4'-azoxytoluene + 4 H2O (R08020)
  2 4-Hydroxylamino-2,6-dinitrotoluene + 2 2-Hydroxylamino-4,6-dinitrotoluene + Oxygen <=> 2 2,4',6,6'-Tetranitro-2',4-azoxytoluene + 4 H2O (R08037)
  4 2-Hydroxylamino-4,6-dinitrotoluene + Oxygen <=> 2 4,4',6,6'-Tetranitro-2,2'-azoxytoluene + 4 H2O (R08038)

[Pathways]
  Nitrotoluene degradation (rn00633)
